A lipid-related gene of Saccharomyces cerevisiae S288c (LIPID MAPS Proteome Database).

EC Number: 2.5.1.60
Catalytic Activity: Geranylgeranyl diphosphate + protein-cysteine = S-geranylgeranyl-protein + diphosphate.
Cofactor: Name=Zn(2+); Xref=ChEBI:CHEBI:29105; Evidence={ECO:0000250}; Note=Binds 1 zinc ion per subunit. {ECO:0000250};
Cofactor: Name=Zn(2+); Xref=ChEBI:CHEBI:29105; Evidence= ; Note=Binds 1 zinc ion per subunit. ;
Function: Catalyzes the transfer of a geranyl-geranyl moiety from geranyl-geranyl pyrophosphate to proteins having the C-terminal -XCC or -XCXC, where both cysteines may become modified. Acts on YPT1 and SEC4.
Similarity: Belongs to the protein prenyltransferase subunit beta family
Similarity: Belongs to the protein prenyltransferase subunit beta family. {ECO:0000305}.
Similarity: Contains 6 PFTB repeats
Similarity: Contains 6 PFTB repeats. {ECO:0000305}.
Subunit: Heterodimer of an alpha and a beta subunit.
GO function: Rab geranylgeranyltransferase activity (IDA); Rab GTPase binding (ISS); zinc ion binding (ISS)
GO process: ER to Golgi vesicle-mediated transport (IMP); protein geranylgeranylation (IDA); protein targeting to membrane (IMP)
GO component: Rab-protein geranylgeranyltransferase complex (IDA)
Domains: Geranylgeranyl transferase type-2 subunit beta; Prenyltransferase/squalene oxidase; Terpenoid cyclases/protein prenyltransferase alpha-alpha toroid

Name of this entry: BET2, Bet2p (Saccharomyces cerevisiae S288c).